UV-induced cutaneous tanning response
MITF and UV responses in skin: from pigmentation to addiction. Nguyen Nhu T., et al. Pigment Cell Melanoma Res. ;32(2):224-236. PMC6336527, F2

DNA damage induced by UVR stabilizes p53, which subsequently promotes transcriptional activation of the pro-opiomelanocortin (POMC) gene. POMC is cleaved to yield multiple peptides, including α-MSH and the opioid β-endorphin. Stimulation of the MC1R signaling pathway by α-MSH ligand activates the cAMP-CREB-MITF cascade in melanocytes, resulting in the synthesis of melanin and eventual transfer of melanosomes to keratinocytes for protection against UV. β-endorphin has been shown to be involved in mood-related effects and analgesia dependency. In addition, salt inducible kinases (SIKs) phosphorylates the cAMP-regulated transcriptional co-activator (CRTC) family of proteins, thereby preventing translocation of CRTC to the nucleus and eventually leading to inhibition of transcriptional activation of MITF. UV absorption by 7-dyhrocholesterol (7-DHC) forms vitamin D3, an inactive form of vitamin D in keratinocytes.

Text mining of the figure suggests these Homo sapiens genes: MC1R, MITF, POMC, DCT, TYRP1, PC
Text mining of the figure suggests these Mus musculus genes: Mc1r, Mitf, Dct, Tyrp1, pc
